Methamphetamine
Sus scrofa, Comparative Toxicogenomics Database, MeSH D008694

Effects on cell and tissue processes:
- Methamphetamine inhibits the reaction [Nicotine inhibits the reaction [15-Hydroxy-11 alpha,9 alpha-(epoxymethano)prosta-5,13-dienoic Acid results in increased vasoconstriction]], in Basilar Artery (PMID 27260673)
- Methamphetamine inhibits the reaction [Nicotine inhibits the reaction [15-Hydroxy-11 alpha,9 alpha-(epoxymethano)prosta-5,13-dienoic Acid results in increased vasoconstriction]], in Circle of Willis (PMID 27260673)
